The Filamentous Phage Exporter (FPhE) Family (TC 3.A.13)

Transporter Classification Database family. Class 3: Primary Active Transporters; subclass 3.A: P-P-bond-hydrolysis-driven transporters.

Filamentous bacteriophage f1, fd, M13, If1, I2-2, Ike and fs2 are made by a concerted assembly/export process in which the assembling viruses are secreted across both membranes of the Gram-negative bacterial envelope without causing cell lysis. The filament contains a single stranded circular DNA (ssDNA) coated with the major coat protein (pVIII; ~2700 copies) as well as two minor coat proteins (pVII and pIX; ~5 copies each) present at the end of the filament where assembly begins, and two other minor coat proteins (pIII and pVI; ~5 copies each) at the other end where release from the cell occurs. Before assembly, all 5 coat proteins are in the membrane while the nucleo-protein complex (DNA + pV, a ssDNA binding protein) is in the cytoplasm.

Four other proteins are required for f1 assembly/export (pIV, a secretin in the outer membrane (TC #1.B.22.5.1); pI and pXI, transmembrane proteins in the inner membrane, and host thioredoxin in the cytoplasm). pI (348 residues) is an integral membrane protein with a large, N-terminal, cytoplasmic containing Walker-type nucleotide-binding motif domain, a single TMS, and a short periplasmic segment that is thought to interact directly with the secretin, pIV. The pIV secretin of phage f1 forms large aqueous channels in the outer membranes of enterobacteria (Marciano et al., 1999).

f1 assembly and export require ATP hydrolysis and a pmf. pI is the ATP-dependent transporter; pXI (108 aas) is an internal in-frame translation product of gene I with only the TMS and the periplasmic domain of pI. Both are required for f1 assembly/export. Interaction of the inner membrane components with the outer membrane component may cause the pIV channel to open.